RN 1734
Rattus norvegicus, Comparative Toxicogenomics Database, MeSH C544743

Interactions in context:
- RN 1734 inhibits the reaction [Streptozocin results in decreased expression of CALCA protein] (PMID 30583000)
- RN 1734 inhibits the reaction [Streptozocin results in increased phosphorylation of MAPK1 protein] (PMID 30583000)
- RN 1734 inhibits the reaction [Streptozocin results in increased phosphorylation of MAPK3 protein] (PMID 30583000)
- RN 1734 inhibits the reaction [Streptozocin results in decreased expression of TAC1 protein] (PMID 30583000)
